Organic cation transport

Organism: Homo sapiens
Source: Reactome R-HSA-549127; GO: amine transport (GO:0015837)

Parent pathway: SLC-mediated transmembrane transport

The organic cation transporters comprise three SLC22 members, OCT1-3. They can transport a wide range of organic cations including weak bases. All transport by OCTs is electrogenic, sodium-independent and bidirectional. Two further organic cation transporters mediate transport of ergothioneine and carnitine (Koepsell H and Endou H, 2004).
References, PMID: 7989337, 12883891

Steps (the source gives no order; links and order are inferred where one step's product is used by another):

Step 1. OCT3 mediates renal clearance of organic cations
The human gene SLC22A3 encodes organic cation transporter OCT3. It is mainly expressed in skeletal muscle, liver, placenta, kidney and heart, and to a lesser extent in brain. OCT3 is involved in the biliary excretion of cationic drugs. In CNS, ganglia and heart, OCT3 regulates the interstitial concentrations of monoamine neurotransmitters and cationic drugs. In placenta, OCT3 is responsible for the release of acetylcholine during nonneuronal cholinergic regulation (Grundemann D et al,1998; Wu X et al, 2000).
Reaction: OCT3 substrates [cytosol] => OCT3 substrates [extracellular region]
Catalysed by: SLC22A3 [plasma membrane], transmembrane transporter activity
Where:
  OCT3 substrates = any of Gu, TMAM, MPP, Procainamide, CLON, IMIP, DESI
  Gu = guanidinium
  TMAM = tetramethylammonium
  MPP = N-methyl-4-phenylpyridinium
  CLON = clonidine
  IMIP = imipramine
  DESI = desipramine
References, PMID: 10196521, 10966924
Next: step 2

Step 2. OCT3 mediates renal uptake of organic cations
The human gene SLC22A3 encodes organic cation transporter OCT3. It is mainly expressed in skeletal muscle, liver, placenta, kidney and heart, and to a lesser extent in brain. OCT3 is involved in the biliary excretion of cationic drugs. In CNS, ganglia and heart, OCT3 regulates the interstitial concentrations of monoamine neurotransmitters and cationic drugs. In placenta, OCT3 is responsible for the release of acetylcholine during nonneuronal cholinergic regulation (Grundemann D et al,1998; Wu X et al, 2000).
Reaction: OCT3 substrates [extracellular region] => OCT3 substrates [cytosol]
Catalysed by: SLC22A3 [plasma membrane], transmembrane transporter activity
References, PMID: 10196521, 10966924
Next: step 1

Step 3. OCT1 transports organic cations into hepatic cells
The human gene SLC22A1 expresses the organic cation transporter 1 (OCT1) mainly in the liver. It can mediate the reversible transport of a broad array of organic cations with various structures and molecular weights including the model compounds 1-methyl-4-phenylpyridinium (MPP), tetraethylammonium (TEA), N-1-methylnicotinamide (NMN) and 4-(4-(dimethylamino)styryl)-N-methylpyridinium (Zhang L et al, 1998; Gorboulev V et al, 1997).
Reaction: OCT1 substrates [extracellular region] => OCT1 substrates [cytosol]
Catalysed by: OCT1 [plasma membrane], transmembrane transporter activity
Where:
  OCT1 substrates = any of ADR, DA, Gu, Hist, MTF, SPM, SPN, TMAM, MPP, NMN, 4-Di-2-ASP, QN
  ADR = (R)-adrenaline(1+)
  DA = dopaminium(1+)
  Hist = histaminium
  MTF = metformin(1+)
  SPM = spermidine(3+)
  SPN = spermine(4+)
  NMN = 1-methylnicotinamide
  4-Di-2-ASP = 4-[4-(dimethylamino)styryl]-N-methylpyridinium iodide
  QN = quinine
  OCT1 = any of SLC22A1, SLC22A2
References, PMID: 9655880, 9260930
Next: step 4

Step 4. OCT1 transports organic cations out of hepatic cells
The human gene SLC22A1 expresses the organic cation transporter 1 (OCT1) mainly in the liver. It can mediate the reversible transport of a broad array of organic cations with various structures and molecular weights including the model compounds 1-methyl-4-phenylpyridinium (MPP), tetraethylammonium (TEA), N-1-methylnicotinamide (NMN) and 4-(4-(dimethylamino)styryl)-N-methylpyridinium (Zhang L et al, 1998; Gorboulev V et al, 1997).
Reaction: OCT1 substrates [cytosol] => OCT1 substrates [extracellular region]
Catalysed by: OCT1 [plasma membrane], transmembrane transporter activity
References, PMID: 9655880, 9260930
Next: step 3

Step 5. OCT2 mediates tubular uptake of organic cations in the kidney
The human gene SLC22A2 encodes the organic cation transporter OCT2. It is expressed in a variety of tissues, especially the kidney and placenta. OCT2 can mediate the reversible transport of a broad array of organic cations with various structures and molecular weights including the model compounds 1-methyl-4-phenylpyridinium (MPP), tetraethylammonium (TEA), N-1-methylnicotinamide (NMN) and 4-(4-(dimethylamino)styryl)-N-methylpyridinium (Gorboulev et al. 1997). Pharmaceuticals that up-regulate OCT2 in the kidney can increase the renal excretion of cationic drugs. The transport activity of OCT2 was decreased upon co-expression of regulatory solute carrier protein family 1 member 1 (RSC1A1, aka RS1). RSC1A1 exhibits glucose-dependent, short-term inhibition of OCT2 by inhibiting the release of vesicles from the trans-Golgi network (Veyhl et al. 2006).
Reaction: OCT2 substrates [extracellular region] => OCT2 substrates [cytosol]
Catalysed by: SLC22A1,SLC22A2 [plasma membrane], transmembrane transporter activity
Inhibited by: RSC1A1 [plasma membrane]
Where:
  OCT2 substrates = any of ADR, Cho, DA, Hist, MTF, NAd, TMAM, MPP, NMN, 4-Di-2-ASP, 5HT, AGM, CIM, CREAT, Oxaliplatin, Gu
  Cho = choline
  NAd = (R)-noradrenaline(1+)
  5HT = serotonin(1+)
  AGM = agmatinium(2+)
  CIM = cimetidine [Guide to Pharmacology:1231]
  CREAT = creatinine
  SLC22A1,SLC22A2 = any of SLC22A2, SLC22A1
References, PMID: 9260930, 16788146
Next: step 6

Step 6. OCT2 mediates tubular secretion of organic cations in the kidney
The human gene SLC22A2 encodes the organic cation transporter OCT2. It is expressed in a variety of tissues, especially the kidney and placenta. OCT2 can mediate the reversible transport of a broad array of organic cations with various structures and molecular weights including the model compounds 1-methyl-4-phenylpyridinium (MPP), tetraethylammonium (TEA), N-1-methylnicotinamide (NMN) and 4-(4-(dimethylamino)styryl)-N-methylpyridinium (Gorboulev et al. 1997). Pharmaceuticals that up-regulate OCT2 in the kidney can increase the renal excretion of cationic drugs. The transport activity of OCT2 was decreased upon co-expression of regulatory solute carrier protein family 1 member 1 (RSC1A1, aka RS1). RSC1A1 exhibits glucose-dependent, short-term inhibition of OCT2 by inhibiting the release of vesicles from the trans-Golgi network (Veyhl et al. 2006).
Reaction: OCT2 substrates [cytosol] => OCT2 substrates [extracellular region]
Catalysed by: SLC22A1,SLC22A2 [plasma membrane], transmembrane transporter activity
Inhibited by: RSC1A1 [plasma membrane]
References, PMID: 9260930, 16788146
Next: step 5

Step 7. HUT2 and HUT11 mediate urea transport in kidney and erythrocytes respectively
Carrier-mediated urea transport allows rapid urea movement across the cell membrane, which is particularly important in the process of urinary concentration and for rapid urea equilibrium in non-renal tissues. Two carriers exist in humans, HUT2 which is renal-specific (Olives B et al, 1996) and HUT11, which is erythrocyte-specific (Olives B et al, 1994).
Reaction: Urea [extracellular region] => Urea [cytosol]
Catalysed by: Urea transporters [plasma membrane], urea transmembrane transporter activity
Where:
  Urea transporters = any of SLC14A1, SLC14A2
References, PMID: 7989337, 8647271

Step 8. MATEs mediate extrusion of xenobiotics
The human gene family SLC47 encodes 2 multidrug and toxin extrusion (MATE) proteins. Mammalian MATE-type transporters are responsible for the final step in the excretion of metabolic waste and xenobiotic organic cations in the kidney and liver through electroneutral exchange of H(+).
MATE1 is primarily expressed in the kidney and liver, where it is localized to the luminal membranes of the urinary tubules and bile canaliculi. When expressed in HEK293 cells, MATE1 mediates H(+)-coupled electroneutral exchange of various drugs (Otsuka M et al, 2005). MATE2 is a human kidney-specific H+/organic cation antiporter that is responsible for the tubular secretion of cationic drugs across the brush border membranes (Masuda S et al, 2006). Substrates for both MATEs include tetraethylammonium, 1-methyl-4-phenylpyridinium, cimetidine, metformin, creatinine, guanidine and procainamide (Tanihara Y et al, 2007).
Reaction: MATE substrates [cytosol] + H+ [extracellular region] => MATE substrates [extracellular region] + H+ [cytosol]
Catalysed by: MATE1/2 [plasma membrane], transmembrane transporter activity
Where:
  MATE substrates = any of MPP, CIM, CREAT, Gu, MTF, Procainamide, TMAM
  MATE1/2 = any of SLC47A1, SLC47A2
References, PMID: 17509534, 16807400, 16330770

Step 9. SLC22A4, 5,15,16 cotransport CAR, Na+ from extracellular region to cytosol
The human gene SLC22A5 encodes the organic cation/carnitine transporter 2 (OCTN2). OCTN2 is strongly expressed in the kidney, skeletal muscle, heart and placenta (Tamai et al. 1998). Defects in SLC22A5 are the cause of systemic primary carnitine deficiency (CDSP) (Tang et al. 1999) and susceptibility to Crohn disease (CD) (Peltekova et al. 2004). The human gene SLC22A15 encodes the fly-like putative transporter1 (FLIPT1). FLIPT1 is a novel transporter highly expressed in kidney and brain is shown to be homologous to other carnitine transporters (Eraly & Nigan 2002). The human gene SLC22A16 encodes the organic cation/carnitine transporter 6 (also called the fly-like putative transporter 2, FLIPT2) (Enomoto et al. 2002). FLIPT2 is strongly expressed in the testis and epididymas as well as generally in other tissues and in leukaemia cells ( Enomoto et al. 2002, Gong et al. 2002). All of these transporters are sodium-dependent, high affinity carnitine cotransporters.
Reaction: Na+ [extracellular region] + CAR [extracellular region] => CAR [cytosol] + Na+ [cytosol]
Catalysed by: SLC22A4, 5,15,16 [plasma membrane], carnitine transmembrane transporter activity
Where:
  CAR = (R)-carnitine
  SLC22A4, 5,15,16 = any of SLC22A16, SLC22A5, SLC22A15, SLC22A4
References, PMID: 12384147, 15107849, 12372408, 9685390, 12089149, 10072434

Step 10. SLC22A18 exchanges extracellular organic cations for cytosolic H+
The human gene SLC22A18 encodes organic cation transporter-like protein 2 (ORCTL2). It is expressed at high levels in kidney, liver and colon and at lower levels in heart, brain and lung. ORCTL2 can transport chloroquine and quinidine with the antiport of protons (Reece et al. 1998). Defects in SLC22A18 may play a role in tumorigenesis (Schwienbacher et al. 1998). How SLC22A18 might be involved in growth regulation is poorly understood. There is speculation that it may be involved in resistance to chemotherapy drugs and/or in the export of genotoxic substances whose retention may increase the risk of tumor formation.
Reaction: SLC22A18 substrates [extracellular region] + H+ [cytosol] => SLC22A18 substrates [cytosol] + H+ [extracellular region]
Catalysed by: ORCTL2 (SLC67A1) [plasma membrane], xenobiotic transmembrane transporter activity
Where:
  SLC22A18 substrates = any of CQ, quinidine
  CQ = chloroquine [Guide to Pharmacology:5535]
  quinidine = quinidine [Guide to Pharmacology:2342]
References, PMID: 9744804, 9520460

Step 11. SLC25A26 exchanges cytosolic AdoMet for mitochondrial AdoHcy
SLC25A26 (S-adenosylmethionine mitochondrial carrier protein) associated with the inner mitochondrial membrane mediates the exchange of cytosolic AdoMet (S-adenosylmethionine) for mitochondrial AdoHcy (S-adenosylhomocysteine). The substrate specificity and countertransport function of SLC25A26 were established from studies of liposomes reconstituted with purified protein in vitro (Agrimi et al. 2004). SLC25A26 mutations that disrupt transport activity have been identified in patients with defects of mitochondrial function, consistent with a requirement for AdoMet uptake from the cytosol to support mitochondrial methylation reactions (Kishita et al. 2015).
Reaction: SAM [cytosol] + SAH [mitochondrial matrix] => SAM [mitochondrial matrix] + SAH [cytosol]
Catalysed by: SLC25A26 [mitochondrial inner membrane], S-adenosyl-L-methionine transmembrane transporter activity
Where:
  SAM = S-adenosyl-L-methionine zwitterion
  SAH = S-adenosyl-L-homocysteine zwitterion
References, PMID: 26522469, 14674884
Follows, from another pathway: MAT1A multimers transfer Ado from ATP to L-Met (in Sulfur amino acid metabolism)
Leads on, in another pathway, to: TRMT10C:HSD17B10 (TRMT10C:SDR5C1) methylates adenosine-9 in tRNA yielding 1-methyladenosine-9 (in tRNA modification in the mitochondrion); LIAS synthesizes lipoyl-GCSH (in Protein lipoylation); MRM2 (FTSJ2) methylates uridine-1369 of 16S rRNA yielding 2'-O-methyluridine (in rRNA modification in the mitochondrion); NSUN4 methylates cytidine-841 of 12S rRNA yielding 5-methylcytidine-841 (in rRNA modification in the mitochondrion); COQ3 methylates DHDB (in Ubiquinol biosynthesis); TRMT61B methylates adenosine-58 in tRNA yielding 1-methyladenosine-58 (in tRNA modification in the mitochondrion); MRM3 (RNMTL1) methylates guanosine-1370 of 16S rRNA yielding 2'-O-methylguanosine-1370 (in rRNA modification in the mitochondrion); TRMT10C:HSD17B10 (TRMT10C:SDR5C1) of mitochondrial RNase P methylates guanosine-9 in tRNA yielding 1-methylguanosine-9 (in tRNA modification in the mitochondrion); TFB1M dimethylates adenosine-936 and adenosine-937 of 12S rRNA yielding 6-dimethyladenosine-936 and 6-dimethyladenosine-937 (in rRNA modification in the mitochondrion); COQ5 methylates MDMQ10H2 (in Ubiquinol biosynthesis); MRM1 methylates guanosine-1145 of 16S rRNA yielding 2'-O-methylguanosine-1145 (in rRNA modification in the mitochondrion); COQ3 methylates DeMQ10H2 (in Ubiquinol biosynthesis)

Step 12. SLC22A4 cotransports ERGT, Na+ from extracellular region to cytosol
The human gene SLC22A4 encodes the ergothioneine transporter (ETT). It was originally discovered as an organic cation/carnitine transporter (OCTN1) (Tamai et al. 1997) but its main substrate is not carnitine. It is widely expressed and transports ergothioneine more than 100 times more efficiently than tetraethylammonium and carnitine (Grundemann et al. 2005), leading to the name change from OCTN1 to ETT. Defects in SLC22A4 could be implicated in rheumatoid arthritis (RA; MIM:180300), an inflammatory disease with autoimmune features and a complex genetic component (Tokuhiro et al. 2003, Yamada et al. 2004). An intronic SNP (slc2F2) in intron 1, consists of a susceptible T allele and a nonsusceptible C allele. The runt-related transcription factor 1 (RUNX1) has a suppressive effect on SLC22A4 expression and this suppression appears to be stronger with the susceptible T allele of SLC22A4 than with the nonsusceptible C allele, leading to a lower expression of SLC22A4 (Tokuhiro et al. 2003).
Reaction: Na+ [extracellular region] + ERGT [extracellular region] => ERGT [cytosol] + Na+ [cytosol]
Catalysed by: SLC22A4 [plasma membrane], secondary active transmembrane transporter activity
Inhibited by: RUNX1 [plasma membrane]
Where:
  ERGT = ergothioneine(1+)
References, PMID: 15184985, 15795384, 14608356

Members (15): RSC1A1, RUNX1, SLC14A1, SLC14A2, SLC22A1, SLC22A15, SLC22A16, SLC22A2, SLC22A3, SLC22A4, SLC22A5, SLC25A26, SLC47A1, SLC47A2, SLC67A1